Sulfite Oxidase Deficiency (SMP0000532, PW000508)

Organism: Homo sapiens
Category: Metabolite Pathway / Disease

Summary:
Sulfite oxidase deficiency (SOD) is a disorder, an autosomal recessive disease. In classic SOD, it is usually identified a few days after the birth of an affected individual, and is recognizable through characteristic dysmorphic features, seizures, and other signs of progressive encephalopathy. Patients also have ocular lenses that are dislocated, and usually die within a few months of being born. In late- onset SOD, the disorder is identified only in the later months, usually 6-18 months, of the child’s life by a delay or regression of neurological progress. This disorder is very rare, but the actual prevalence is not known. It can be diagnosed through a sulfite test strip in urine or by a skin fibroblast culture, which will indicate an absence of sulfite oxidase.

Steps:
1. Sulfite + Water + Oxygen <=> Hydrogen peroxide + Sulfate; catalyst: Sulfite oxidase, mitochondrial (SUOX); EC 1.8.3.1; in Mitochondrion
2. Sulfate + Adenosine triphosphate => Adenosine phosphosulfate + Pyrophosphate; catalyst: Bifunctional 3'-phosphoadenosine 5'-phosphosulfate synthase 2 (PAPSS2); in Cytoplasm
3. Adenosine phosphosulfate + Adenosine triphosphate => Adenosine diphosphate + Phosphoadenosine phosphosulfate; catalyst: Bifunctional 3'-phosphoadenosine 5'-phosphosulfate synthase 2 (PAPSS2); in Cytoplasm
4. Phosphoadenosine phosphosulfate + Phenol => Phenol sulphate + Adenosine 3',5'-diphosphate; catalyst: Sulfotransferase 1A1 (SULT1A1); EC 2.8.2.1; in Cytoplasm
5. Water + Phosphoadenosine phosphosulfate => Adenosine phosphosulfate + Phosphate; catalyst: 3'(2'),5'-bisphosphate nucleotidase 1 (BPNT1); EC 3.1.3.7; in Cytoplasm
6. Phosphoadenosine phosphosulfate + Propyl alcohol => Adenosine 3',5'-diphosphate + Propyl sulfate; catalyst: Sulfotransferase family cytosolic 2B member 1 (SULT2B1); EC 2.8.2.2; in Cytosol
7. Chondroitin + Phosphoadenosine phosphosulfate => Adenosine 3',5'-diphosphate + Chondroitin 4-sulfate; catalyst: Carbohydrate sulfotransferase 11 (CHST11); EC 2.8.2.5; in Cytosol
8. Estrone + Phosphoadenosine phosphosulfate => Adenosine 3',5'-diphosphate + Estrone sulfate; in Cytoplasm

Proteins:
Carbohydrate sulfotransferase 11 (CHST11, Q9NPF2); Bifunctional 3'-phosphoadenosine 5'-phosphosulfate synthase 2 (PAPSS2, O95340); Sulfotransferase family cytosolic 2B member 1 (SULT2B1, O00204); 3'(2'),5'-bisphosphate nucleotidase 1 (BPNT1, O95861); Sulfotransferase 1A1 (SULT1A1, P50225); Sulfite oxidase, mitochondrial (SUOX, P51687)

Metabolites:
Adenosine 3',5'-diphosphate; Adenosine diphosphate; Adenosine phosphosulfate; Adenosine triphosphate; Chondroitin; Chondroitin 4-sulfate; Estrone; Estrone sulfate; Hydrogen peroxide; Oxygen; Phenol; Phenol sulphate; Phosphate; Phosphoadenosine phosphosulfate; Propyl alcohol; Propyl sulfate; Pyrophosphate; Sulfate; Sulfite; Water

References:
PMID 23452914, PMID 3888441, PMID 28933809, PMID 8586770, PMID 7599189, PMID 15489334, PMID 24275569, PMID 9771708, PMID 10679223, PMID 10559207, PMID 10224133